LexA regulon
Salmonella typhimurium LT2, RegPrecise 3

Biological process: SOS response
Effector: DNA damage
Regulator family: LexA
Regulator locus tag: STM4237
Regulog: LexA - Enterobacteriales
Regulator type: Transcription factor
Regulation mode: repressor
Size: 32 genes in 27 operons
Method: comparative genomics reconstruction; positions are relative to the first gene's start codon

Regulated operons:
- uvrD. Site: TTCTGTATAAATTCCCAGTT at -125 (score 4.8). Genes: uvrD (STM3951): ATP-dependent DNA helicase II.
- recA-recX. Site: TACTGTATGAGCATACAGTA at -84 (score 5.7). Genes: recA (STM2829): Recombinase A; recX (STM2828): regulatory protein RecX.
- sulA. Site: TACTGTATGAATATACAGTA at -41 (score 6.2). Genes: sulA (STM1071): Cell division inhibitor sulA.
- dinB. Site: TACTGTACACTTAAACAGTA at -35 (score 5.4). Genes: dinB (STM0313): DNA polymerase IV (EC 2.7.7.7).
- lexA-dinF. Sites: AACTGTATATACTCACAGCA at -47 (score 5.2); GATTGTATATACACCCAGGG at -26 (score 4.4). Genes: lexA (STM4237): LexA repressor; dinF (STM4238): DNA-damage-inducible SOS response protein.
- ftsK. Site: TCCTGTTAATCCATACAGCA at -96 (score 5). Genes: ftsK (STM0960): DNA translocase FtsK.
- ydjM. Sites: TACTGTATAAAAACCCTATA at -52 (score 4.4); TACTGTATGAATTGACAGTT at -34 (score 5.2). Genes: ydjM (STM1321): membrane-bound metal-dependent hydrolase.
- recN. Sites: TACTGTATAAAAAACCAGTT at -68 (score 5.6); TACTGTATTTAATTACAGTC at -46 (score 5.3); TCATGGTTTTTCATACAGGA at -28 (score 4.5). Genes: recN (STM2684): DNA repair protein RecN.
- uvrB. Site: TACTGTTTTTTCATCCAGTA at -93 (score 5.6). Genes: uvrB (STM0798): Excinuclease ABC subunit B.
- dinI. Site: AACTGTATATATATCCAGTA at -39 (score 6.1). Genes: dinI (STM1162): DNA damage-inducible protein.
- ruvA-ruvB. Site: ATCTGGATAAACATCCAGTC at -71 (score 4.8). Genes: ruvA (STM1895): Holliday junction helicase subunit A; ruvB (STM1894): Holliday junction DNA helicase B.
- yebG. Site: TACTGTATATAAACACAGGT at -37 (score 5.5). Genes: yebG (STM1882): SOS regulon DNA damage-inducible protein.
- ssb. Site: ACCTGTTTGAATATACAGTA at -167 (score 5.7). Genes: ssb (STM4256): single-strand binding protein.
- dinG. Site: TAGTGGCTGTTTATACAGTA at -34 (score 4.8). Genes: dinG (STM0821): ATP-dependent helicase DinG/Rad3.
- cho. Site: TACTGGATGAATAACCAGTT at -6 (score 5.5). Genes: cho (STM1309): endonuclease of nucleotide excision repair.
- mug. Site: TGCTGTTTTTATAAACAATG at -70 (score 4.9). Genes: mug (STM3212): DNA glycosylase, G/U mismatch specific.
- dinI. Site: TACTGTATATACAAACAGTT at -35 (score 6). Genes: dinI (STM1056): DNA damage-inducible protein.
- dinI. Site: TACTGTGTTTATATACAGTG at -39 (score 5.7). Genes: dinI (STM2621): DNA damage-inducible protein.
- dinI. Site: TACTGTGTTTATATACAGTG at -39 (score 5.7). Genes: dinI (STM1019): DNA damage-inducible protein.
- samA-samB. Site: TGCTGTATATAAAAACAGGC at -37 (score 5.2). Genes: samA (PSLT055): UV protection protein; samB (PSLT054): UV protection protein.
- yjiW. Site: TACTGATGTTATGTACAGGT at -94 (score 4.4). Genes: yjiW (STM4523): LexA regulated, putative SOS response.
- uvrA. Site: TACTGTATATTCAAACAGGT at -100 (score 5.7). Genes: uvrA (STM4254): excinuclease ABC subunit A.
- polB. Site: gcCTGTAcAaAataACAGTA at -73 (score 4.6). Genes: polB (STM0097): DNA polymerase II (EC 2.7.7.7).
- umuD-umuC. Site: TACTGTATATAAAAACAGTA at -35 (score 6.1). Genes: umuD (STM1998): DNA polymerase V, subunit UmuD; umuC (STM1997): DNA polymerase V, subunit UmuC.
- sbmC. Site: TACTGTACATTCATACAGCA at -41 (score 5.5). Genes: sbmC (STM2061): DNA gyrase inhibitor.
- yafH. Site: TACCGGATAGCAGTACAGGC at -197 (score 3.8). Genes: yafH (STM0309): Acyl-CoA dehydrogenase, short-chain specific (EC 1.3.99.2).
- rmuC. Site: AACTGGACGTTTATACAGCA at -64 (score 5.2). Genes: rmuC (STM3969): DNA recombination protein RmuC.
